Relations of Homo sapiens EPHA7 in Comparative Toxicogenomics Database, through Pathway Commons
This database curates links between chemicals and genes. Its gene-to-gene pairs are inferred by rule, often only because both genes are linked to the same chemical, so the cited papers may not show a direct effect.

EPHA7 has its expression controlled by NOG [PMID 27188386].
EPHA7 is affected by 17beta-estradiol [PMID 20660070, 31614463]; CGP 52608 [PMID 28238834]; N(alpha)-methyl-L-tryptophan [PMID 31054353]; N-methyl-4-phenylpyridinium [PMID 24810058]; Silver [PMID 26551752]; acrylamide [PMID 32763439]; aflatoxin B1 [PMID 27153756]; all-trans-retinoic acid [PMID 21934132]; aristolochic acid A [PMID 33212167]; atrazine [PMID 18585445]; belinostat [PMID 26272509]; benzo[a]pyrene [PMID 22316170, 27901495, 34015484]; bis(2-ethylhexyl) phthalate [PMID 31163220]; dorsomorphin [PMID 27188386]; doxorubicin [PMID 29803840]; entinostat [PMID 26272509, 27188386]; fonofos [PMID 22847954]; methylmercury chloride [PMID 28001369]; nickel atom [PMID 14575637, 24768652, 25583101]; panobinostat [PMID 26272509, 27188386]; parathion [PMID 22847954]; pentanal [PMID 26079696]; ponatinib [PMID 19878872, 21561767]; progesterone [PMID 20660070]; sulforaphane [PMID 31838189].
EPHA7 is affected by sunitinib [PMID 31533062]; terbufos [PMID 22847954]; trichostatin A [PMID 14575637, 24935251, 26272509, 27188386]; triclosan [PMID 30510588]; valproic acid [PMID 19136453, 23179753, 24935251, 25192806, 25979313, 27188386 and 2 more]; zinc sulfate [PMID 16330358].
EPHA7 is in a complex with RORA.